Dolichol biosynthetic process (Human).
Organism: Homo sapiens
Type: Gene Ontology causal activity model

Steps, upstream to downstream:
1. ditrans,polycis-polyprenyl diphosphate synthase [(2E,6E)-farnesyl diphosphate specific] activity, enabled by DHDDS [direct assay: PMID 28842490]
   occurs in: endoplasmic reticulum membrane [PMID 14652022]
   output: ditrans,polycis-polyprenyl diphosphate(3-) [PMID 28842490]
   part of: dolichyl monophosphate biosynthetic process [PMID 28842490]
2. catalytic activity, enabled by protein [author statement without traceable support: PMID 38821050]
   ditrans,polycis-polyprenyl diphosphate(3-) => polyprenol [PMID 38821050]
   part of: dolichyl monophosphate biosynthetic process [PMID 38821050]
3. polyprenol dehydrogenase (NAD+) activity, enabled by DHRSX [direct assay: PMID 38821050]
   polyprenol => polyprenal [PMID 38821050]
   occurs in: lipid droplet [PMID 38821050]
   part of: dolichyl monophosphate biosynthetic process [PMID 38821050]
4. polyprenal reductase activity, enabled by SRD5A3 [direct assay: PMID 38821050]
   input: polyprenal [PMID 38821050]
   occurs in: endoplasmic reticulum membrane [PMID 20637498]
   part of: dolichyl monophosphate biosynthetic process [PMID 38821050]
   provides input for step 5 (DHRSX dolichal reductase (NADPH) activity) [direct assay: PMID 38821050]
5. dolichal reductase (NADPH) activity, enabled by DHRSX [direct assay: PMID 38821050]
   occurs in: lipid droplet [PMID 38821050]
   output: dolichol [PMID 38821050]
   part of: dolichyl monophosphate biosynthetic process [PMID 38821050]
6. dolichol kinase activity, enabled by DOLK [direct assay: PMID 12213788, PMID 16923818]
   input: dolichol [PMID 12213788, PMID 16923818]
   occurs in: endoplasmic reticulum membrane [PMID 16923818]
   part of: dolichyl monophosphate biosynthetic process [PMID 12213788, PMID 16923818]

Gene products: DHDDS, DHRSX, DOLK, SRD5A3